An example of the network representation of time-series metabolome data in Arabidopsis using KEGGscape (http://apps.cytoscape.org/apps/keggscape)
Integrated network analysis and effective tools in plant systems biology. Atsushi Fukushima, et al. Front Plant Sci. 2014;5:598. PMC4219401, F1

An example of the network representation of time-series metabolome data in Arabidopsis using KEGGscape (http://apps.cytoscape.org/apps/keggscape). The datasets were sampled with 4-h resolution under a 16 h/8 h light/dark cycle at 20°C (Espinoza et al., ). We used the KEGG pathway map (ath00020), the tricarboxylic acid (TCA) cycle, or the citrate cycle. We queried MetMask (Redestig et al., ) for a list of KEGG compound IDs associated with a list of predefined metabolite names and picked up the most pathway-mapped KEGG compound ID for each metabolite. Metabolite names shown in red represent detected compounds in the dataset. The diurnal changes were visualized on bar charts ranging from −0.3 to 0.3 in log-mean values. ZT, Zeitgeber time.

Text mining of the figure suggests these Homo sapiens genes: CXXC5, PAEP, ACD
